IL-6/JAK/STAT pathway
STAT3 Inhibitors: Finding a Home in Lymphoma and Leukemia. Javier Munoz, et al. Oncologist. 2014 May;19(5):536-544. PMC4012967, Figure 1

The IL-6/JAK/STAT pathway. The endogenous inhibitors of the latter are shown including SOCS3 and PIAS. Knocking the SOCS off cancer: SOCS3 and PIAS keep STAT3-mediated proliferation in balance under normal conditions. Inflammation is needed to deploy an attack against pathogens and cancer; nevertheless, inflammation will be halted when the noxious agents are no longer present, hence restoring balance. Otherwise, cell death follows from uncontrolled pathway activation. Src is part of a family of nonreceptor tyrosine kinases, called Src family kinases, that can also activate the STAT pathway. The IL-6 receptor complex comprises the membrane-bound IL-6 receptor α chain and the gp130 receptor chain. Tocilizumab, an anti-IL-6R antibody, binds to the membrane-bound IL-6R portion of the receptor complex. Selective inhibition of IL-6 trans-signaling may provide higher efficacy with lower toxicity than complete IL-6 inhibition; therefore, agents that selectively target IL-6/soluble IL-6R trans-signaling may be attractive.Abbreviations: IL, interleukin; JAK, Janus kinase; PIAS, protein inhibitor of activated STAT3; SOCS, suppressors of cytokine signaling; STAT, signal transducer and activator of transcription.

Automatic matches of the figure's words to Homo sapiens gene names (unchecked): EGF, IL6R, EGFR, SOCS3, RET, SRC, STAT3, CCND1
